Regulated entity: OCRL
Type: protein
Organism: Homo sapiens
Identifier: Q01968
Protein name: Inositol polyphosphate 5-phosphatase OCRL

Curated causal relations that act on it:
- RAB5A (Ras-related protein Rab-5A) up-regulates the activity of OCRL by binding.
  Evidence (PMID 33722976; Homo sapiens): We report that Rab5 acts at the plasma membrane, downstream of ruffling, to promote macropinosome sealing and scission. Rab5 is recruited to plasmalemmal circular ruffles before macropinosome closure. Rab5 effectors Inpp5b, OCRL and APPL1 localize to macropinocytic cups and vesicles, and are required for macropinosome sealing. The mammalian 5-phosphatases Inpp5b and OCRL, which can degrade PtdIns(4,5)P2, are both Rab5-associating effectors implicated in endocytosis and macropinocytosis